ROF1 (SGD:S000001220)
Organism: Saccharomyces cerevisiae S288C
Type: Gene Ontology causal activity model

Annotated activities:
- ROF1 has DNA binding [PMID 24994900]
- ROF1 acts in positive regulation of transcription by RNA polymerase II [PMID 24994900]
Other statements:
- ROF1 (located in nucleus) [PMID 24994900]